Curated chemical-gene interactions, Comparative Toxicogenomics Database
Organism: Drosophila melanogaster

Interactions in context:
- the compound inhibits the reaction [Rotenone results in decreased activity of ACHE protein] (PMID 37294177)
- the compound inhibits the reaction [Rotenone results in decreased activity of BCHE protein] (PMID 37294177)
- the compound inhibits the reaction [Rotenone results in decreased activity of CAT protein] (PMID 37294177)
- the compound inhibits the reaction [Rotenone results in increased activity of SHPS protein] (PMID 37294177)
- the compound inhibits the reaction [Rotenone results in decreased activity of TH protein] (PMID 37294177)

Effects on cell and tissue processes:
- the compound inhibits the reaction [Rotenone results in decreased acetylcholinesterase activity] (PMID 37294177)
- the compound inhibits the reaction [[Rotenone results in decreased acetylcholinesterase activity] which results in decreased activity of ACHE protein] (PMID 37294177)
- the compound inhibits the reaction [Rotenone results in decreased cellular metabolic process] (PMID 37294177)
- the compound inhibits the reaction [Rotenone results in decreased cellular respiration], in Mitochondria (PMID 37294177)
- the compound inhibits the reaction [[Rotenone results in increased detection of oxidative stress] which results in increased abundance of Hydrogen Peroxide] (PMID 37294177)
- the compound inhibits the reaction [[Rotenone results in increased detection of oxidative stress] which results in increased abundance of Nitric Oxide] (PMID 37294177)
- the compound inhibits the reaction [[[Rotenone results in increased detection of oxidative stress] which results in increased lipid oxidation] which results in increased abundance of Malondialdehyde] (PMID 37294177)
- the compound inhibits the reaction [[Rotenone results in increased detection of oxidative stress] which results in increased protein oxidation] (PMID 37294177)
- the compound inhibits the reaction [Rotenone results in decreased glutathione transferase activity] (PMID 37294177)
- the compound inhibits the reaction [Rotenone results in increased monoamine oxidase activity] (PMID 37294177)
- the compound inhibits the reaction [[Rotenone results in increased monoamine oxidase activity] which results in increased activity of SHPS protein] (PMID 37294177)
- the compound inhibits the reaction [Rotenone affects negative gravitaxis] (PMID 37294177)

Compound: Ellagic Acid (MeSH D004610)
